EC 1.1.1.21: aldose reductase (BRENDA) (part 3 of 17)
Reaction: alditol + NAD(P)+ = aldose + NAD(P)H + H+
Inhibitors (-) in Homo sapiens: 4-(4-hydroxy-3-methoxyphenyl)butanol (IC50: 0.642 mM) [Kato 2006]; 4-hydroxy-3-methoxyphenol (IC50: 0.273 mM) [Kato 2006]; 4-hydroxy-3-methoxyphenyl methanol (IC50: 0.0244 mM) [Kato 2006]; aldose reductase inhibitors have considerable potential for the treatment of diabetes, without increased risk of hypoglycemia, structure-activity relationship study, the applicable side alkyl chain length and the presence of a OCH3 group at C3 in the aromatic ring are essential features for enzyme recognition and binding, no or poor inhibition by gingerol, shogaol, 2-(4-hydroxy-3-nitrophenyl)ethanoic acid, 2-(3,4-dihydroxyphenyl)ethanoic acid, and 2-(4-hydroxyphenyl)ethanoic acid [Kato 2006]; quercetin (IC50: 0.027 mM) [Kato 2006]; 6-[(5-chloro-3-methyl-1-benzofuran-2-yl)sulfonyl]pyridazin-3(2H)-one (binding structure, inhibition mechanism, residues Trp111, His110, Thr113, Tyr48, Trp20, and Phe122, and the residues of the C-terminal loop Ala299, Leu300, Leu301, Ser302, Cys303 are involved, overview) [Steuber 2006]; fidarestat (complex formation with the enzyme) [Steuber 2006]; IDD 594 (binding structure, inhibition mechanism, overview) [Steuber 2006]; minalrestat (complex formation with the enzyme) [Steuber 2006]; sorbinil (complex formation with the enzyme) [Steuber 2006]; (4-hydroxyphenyl)(6-hydroxypyrazin-2-yl)methanone (isolated from red ascidian Botryllus leachi, pyrazine derivative, IC50: 0.0414 mM) [Manzanaro 2006]; (4-hydroxyphenyl)[4-(4-hydroxyphenyl)-1H-imidazol-2-yl]methanone (isolated from red ascidian Botryllus leachi, imidazole derivative, IC50: 0.0214 mM) [Manzanaro 2006]; (5Z)-3-chloro-4-(3,5-dibromo-4-hydroxyphenyl)-5-[(3,5-dibromo-4-hydroxyphenyl)methylidene]furan-2(5H)-one (isolated from ascidians Ritterella rubra and Synoicum blochmanni, IC50: 0.019 mM) [Manzanaro 2006]; (5Z)-3-chloro-5-[(3,5-dibromo-4-hydroxyphenyl)methylidene]-4-(4-hydroxyphenyl)furan-2(5H)-one (isolated from ascidians Ritterella rubra and Synoicum blochmanni, IC50: 0.0008 mM) [Manzanaro 2006]; (5Z)-4-(3,5-dibromo-4-hydroxyphenyl)-5-[(3,5-dibromo-4-hydroxyphenyl)methylidene]furan-2(5H)-one (isolated from ascidians Ritterella rubra and Synoicum blochmanni, IC50: 0.020 mM) [Manzanaro 2006]; (5Z)-4-(3-bromo-4-hydroxyphenyl)-3-chloro-5-[(3,5-dibromo-4-hydroxyphenyl)methylidene]furan-2(5H)-one (isolated from ascidians Ritterella rubra and Synoicum blochmanni, IC50: 0.013 mM) [Manzanaro 2006]; (5Z)-4-(3-bromo-4-hydroxyphenyl)-5-[(3,5-dibromo-4-hydroxyphenyl)methylidene]furan-2(5H)-one (isolated from ascidians Ritterella rubra and Synoicum blochmanni, IC50: 0.048 mM) [Manzanaro 2006]
Inhibitors (-) in Homo sapiens: (5Z)-4-(3-bromo-4-hydroxyphenyl)-5-[(3-bromo-4-hydroxyphenyl)methylidene]-3-chlorofuran-2(5H)-one (isolated from ascidians Ritterella rubra and Synoicum blochmanni, IC50: 0.017 mM) [Manzanaro 2006]; (5Z)-5-[(3,5-dibromo-4-hydroxyphenyl)methylidene]-4-(4-hydroxyphenyl)furan-2(5H)-one (isolated from ascidians Ritterella rubra and Synoicum blochmanni, IC50: 0.057 mM) [Manzanaro 2006]; (5Z)-5-[(3-bromo-4-hydroxyphenyl)methylidene]-3-chloro-4-(4-hydroxyphenyl)furan-2(5H)-one (isolated from ascidians Ritterella rubra and Synoicum blochmanni, IC50: 0.046 mM) [Manzanaro 2006]; epalrestat (orally active inhibitor) [Manzanaro 2006]; lukianol B (IC50: 0.0006 mM) [Manzanaro 2006]; sorbinil (orally active inhibitor, IC50: 0.0036 mM) [Manzanaro 2006]; Tolrestat (orally active inhibitor) [Manzanaro 2006]; Zenarestat (orally active inhibitor) [Manzanaro 2006]; [6-hydroxy-3-(4-hydroxyphenoxy)pyrazin-2-yl](4-hydroxyphenyl)methanone (isolated from red ascidian Botryllus leachi, pyrazine derivative, IC50: 0.0194 mM) [Manzanaro 2006]; fidarestat [Biadene 2007, Maccari 2008, Wang 2009, Ramana 2010, Rao 2012, Tammali 2011b]; 6-[[(di(2,4-dimethoxyphenyl)methylidene)amino]oxy]hexanoic acid [Rakowitz 2007]; 6-[[(di(3,5-dimethoxyphenyl)methylidene)amino]oxy]hexanoic acid [Rakowitz 2007]; 6-[[(di(4-methoxy-3-methylphenyl)methylidene)amino]oxy]hexanoic acid [Rakowitz 2007]; (5-chloro-2-[(4-cyanobenzyl)carbamoyl]phenoxy)acetic acid [Webb 2008]; davallialactone [Lee 2008a]; ellagic acid [Lee 2008a]; hypholomine B [Lee 2008a]; sorbinil (inhibition significantly prevents the tumor necrosis factor alpha-induced prostaglandin E2 production in Caco-2 cells) [Tammali 2007]; Tolrestat (inhibition significantly prevents the tumor necrosis factor alpha-induced prostaglandin E2 production in Caco-2 cells) [Tammali 2007]; 4-[3-(3-nitrophenyl)-1,2,4-oxadiazol-5-yl]butanoic acid crystallization data [Steuber 2007a]; ([5-(5-nitrofuran-2-yl)-1,3,4-oxadiazol-2-yl]sulfanyl)acetic acid crystallization data [Steuber 2007b]; 2-(carboxymethyl)-1-oxo-1,2-dihydronaphtho[1,2-d]isothiazole-4-carboxylic acid 3,3-dioxide crystallization data [Steuber 2007b]; 2-[2-(carboxymethoxy)-2-oxoethyl]-1-oxo-1,2-dihydronaphtho[1,2-d]isothiazole-4-carboxylic acid 3,3-dioxide crystallization data [Steuber 2007b]; (2-[(4-bromo-2-fluorobenzyl)carbamoyl]-5-chlorophenoxy)acetic acid (thermodynamic binding data for isoform ALR2 and mutants) [Steuber 2008]; (3-[(5-chloro-1,3-benzothiazol-2-yl)methyl]-2,4-dioxo-3,4-dihydropyrimidin-1(2H)-yl)acetic acid (thermodynamic binding data for isoform ALR2 and mutants) [Steuber 2008]
Inhibitors (-) in Homo sapiens: (5-chloro-2-[(3-nitrobenzyl)carbamoyl]phenoxy)acetic acid (thermodynamic binding data for isoform ALR2 and mutants) [Steuber 2008]; fidarestat (thermodynamic binding data for isoform ALR2 and mutants) [Steuber 2008]; sorbinil (thermodynamic binding data for isoform ALR2 and mutants) [Steuber 2008]; Tolrestat (thermodynamic binding data for isoform ALR2 and mutants) [Steuber 2008]; zopolrestat (thermodynamic binding data for isoform ALR2 and mutants) [Steuber 2008]; 17alpha-estradiol [Endo 2009a]; 17beta-estradiol [Endo 2009a]; 4-androsten-17alpha-ol-3-one (i.e. epitestosterone) [Endo 2009a]; 4-androsten-17beta-ol-3-one (i.e. testosterone) [Endo 2009a]; 4-androstene-3,17-dione [Endo 2009a]; 4-pregenene-21-ol-3,20-dione (i.e. 11-deoxycorticosterone) [Endo 2009a]; 4-pregnene-11beta,17alpha,21-triol-3,20-dione (i.e. cortisol) [Endo 2009a]; 4-pregnene-11beta,21-diol-3,20-dione (i.e. corticosterone) [Endo 2009a]; 4-pregnene-17alpha,21-diol-3,11,20-trione (i.e. cortisone) [Endo 2009a]; 4-pregnene-18-al-11beta,21-diol-3,20-dione (i.e. aldosteron) [Endo 2009a]; 5-androsten-3beta-ol-17-one (i.e. dehydroepiandrosterone) [Endo 2009a]; 5-cholenic acid-3beta-ol [Endo 2009a]; 5alpha-Androstan-17alpha-ol-3-one [Endo 2009a]; 5alpha-androstan-17beta-ol-3-one (i.e. 5alpha-dehydrotestosterone) [Endo 2009a]; 5alpha-Androstan-3alpha-ol-17-one [Endo 2009a]; 5alpha-Androstan-3beta-ol-17-one (competitive inhibition with respect to geraniol) [Endo 2009a]; 5alpha-androstane-3,17-dione (competitive inhibition with respect to geraniol) [Endo 2009a]; 5alpha-androstane-3alpha,17beta-diol [Endo 2009a]; 5alpha-Androstane-3beta,17beta-diol [Endo 2009a]; 5alpha-cholanic acid-3beta-ol [Endo 2009a]; 5alpha-pregnan-3beta-ol-20-one [Endo 2009a]; 5alpha-pregnane-21-ol-3,20-dione [Endo 2009a]; 5alpha-pregnane-3,20-dione (competitive inhibition with respect to geraniol) [Endo 2009a]; 5beta-androstan-17beta-ol-3-one [Endo 2009a]; 5beta-Androstan-3alpha-ol-17-one [Endo 2009a]; 5beta-androstan-3beta-ol-17-one [Endo 2009a]; 5beta-androstane-3,17-dione [Endo 2009a]; 5beta-androstane-3beta,17beta-diol [Endo 2009a]; 5beta-cholan-24-ol [Endo 2009a]; 5beta-cholanic acid (competitive inhibition with respect to geraniol) [Endo 2009a]; 5beta-cholanic acid methyl ester [Endo 2009a]; 5beta-cholanic acid-3-one [Endo 2009a]; 5beta-cholanic acid-3alpha,12alpha-diol (i.e. chenodeoxycholic acid) [Endo 2009a]; 5beta-cholanic acid-3alpha,6alpha-diol (i.e. hyodeoxycholic acid) [Endo 2009a]
Inhibitors (-) in Homo sapiens: 5beta-cholanic acid-3alpha,7alpha,12alpha-triol (i.e. cholic acid) [Endo 2009a]; 5beta-cholanic acid-3alpha,7alpha-diol (i.e. deoxycholic acid) [Endo 2009a]; 5beta-cholanic acid-3alpha,7beta-diol (i.e. ursodeoxycholic acid) [Endo 2009a]; 5beta-cholanic acid-3alpha-ol (i.e. lithocholic acid) [Endo 2009a]; 5beta-cholanic acid-3beta-ol (i.e. isolithocholic acid) [Endo 2009a]; 5beta-Pregnan-3alpha-ol-20-one [Endo 2009a]; 5beta-Pregnan-3beta-ol-20-one [Endo 2009a]; 5beta-pregnane-3,20-dione [Endo 2009a]; Cibacron blue F3GA (competitive inhibition with respect to NADP+, noncompetitive inhibition with respect to geraniol) [Endo 2009a]; estriol (i.e. 16alpha-hydroxyestradiol) [Endo 2009a]; estrone [Endo 2009a]; glycochenodeoxycholic acid [Endo 2009a]; glycolithocholic acid (competitive inhibition with respect to geraniol) [Endo 2009a]; isolithocholic acid (uncompetitive inhibition with respect to NADP+, competitive inhibition with respect to geraniol) [Endo 2009a]; lithocholic acid (competitive inhibition with respect to geraniol) [Endo 2009a]; Tolrestat (uncompetitive inhibition with respect to NADP+, competitive inhibition with respect to geraniol) [Endo 2009a]; coptisine (53.85-61.54% inhibition at 0.075 mg/ml) [Jung 2008a]; epiberberine (69.23-76.92% inhibition at 0.075 mg/ml) [Jung 2008a]; groenlandicine (69.23-76.92% inhibition at 0.075 mg/ml) [Jung 2008a]; butein (89.9% inhibition at 0.002 mM) [Lee 2008b]; epalrestat (85.8% inhibition at 0.0025 mM) [Lee 2008b]; fisetin (31.1% inhibition at 0.002 mM) [Lee 2008b]; fustin (20.1% inhibition at 0.002 mM) [Lee 2008b]; Morin hydrate (14.1% inhibition at 0.002 mM) [Lee 2008b]; pentagalloyl glucose (46.6% inhibition at 0.002 mM) [Lee 2008b]; protocatechuic acid (12.6% inhibition at 0.002 mM) [Lee 2008b]; quercetin (39.1% inhibition at 0.002 mM) [Lee 2008b]; sulfuretin (69.8% inhibition at 0.002 mM) [Lee 2008b]; 4-hydroxybenzoic acid [Chethan 2008]; ferulic acid [Chethan 2008]; gallic acid [Chethan 2008]; p-catechuic acid [Chethan 2008]; p-coumaric acid [Chethan 2008]; syringic acid [Chethan 2008]; trans-cinnamic acid [Chethan 2008]; vanillic acid [Chethan 2008]; (Z)-2-(5-biphenyl-4-ylmethylene-2,4-dioxothiazolidin-3-yl)-N-hydroxyacetamide [Maccari 2008]; (Z)-2-(5-biphenyl-4-ylmethylene-2,4-dioxothiazolidin-3-yl)acetamide (18% inhibition at 0.0125 mM) [Maccari 2008]; (Z)-2-(5-naphthalen-1-ylmethylene-2,4-dioxothiazolidin-3-yl)acetamide (32% inhibition at 0.0125 mM) [Maccari 2008]; (Z)-2-(5-naphthalen-2-ylmethylene-2,4-dioxothiazolidin-3-yl)acetamide (3% inhibition at 0.0125 mM) [Maccari 2008]
Inhibitors (-) in Homo sapiens: (Z)-2-[2,4-dioxo-5-(3-phenoxybenzylidene)thiazolidin-3-yl]acetamide (8% inhibition at 0.0125 mM) [Maccari 2008]; (Z)-2-[5-(3-hydroxybenzylidene)-2,4-dioxothiazolidin-3-yl]acetamide (16% inhibition at 0.0125 mM) [Maccari 2008]; (Z)-2-[5-(3-methoxybenzylidene)-2,4-dioxothiazolidin-3-yl]acetamide (10% inhibition at 0.0125 mM) [Maccari 2008]; (Z)-2-[5-(4-benzyloxybenzylidene)-2,4-dioxothiazolidin-3-yl]-N-hydroxyacetamide [Maccari 2008]; (Z)-2-[5-(4-hydroxy-3-methoxybenzylidene)-2,4-dioxothiazolidin-3-yl]acetamide [Maccari 2008]; (Z)-2-[5-(4-hydroxybenzylidene)-2,4-dioxothiazolidin-3-yl]acetamide (31% inhibition at 0.0125 mM) [Maccari 2008]; (Z)-N-hydroxy-2-(5-naphthalen-1-ylmethylene-2,4-dioxothiazolidin-3-yl)acetamide [Maccari 2008]; (Z)-N-hydroxy-2-(5-naphthalen-2-ylmethylene-2,4-dioxothiazolidin-3-yl)acetamide (39% inhibition at 0.025 mM) [Maccari 2008]; (Z)-N-hydroxy-2-[2,4-dioxo-5-(3-phenoxybenzylidene)-thiazolidin-3-yl]acetamide [Maccari 2008]; (Z)-N-hydroxy-2-[2,4-dioxo-5-(4-phenoxybenzylidene)-thiazolidin-3-yl]acetamide [Maccari 2008]; (Z)-N-hydroxy-2-[5-(4-hydroxybenzylidene)-2,4-dioxothiazolidin-3-yl]acetamide [Maccari 2008]; epalrestat [Maccari 2008, Wang 2009, Jung 2008b, Lee 2010, Zheng 2012b, Saito 2016, Stefek 2015, Hao 2017]; lidorestat [Maccari 2008, Van Zandt 2009]; not inhibited by (Z)-2-[2,4-dioxo-5-(4-phenoxybenzylidene)thiazolidin-3-yl]acetamide, (Z)-2-[5-(4-methoxybenzylidene)-2,4-dioxothiazolidin-3-yl]acetamide, and (Z)-2-[5-(3-hydroxy-4-methoxybenzylidene)-2,4-dioxothiazolidin-3-yl]acetamide [Maccari 2008]; 3,5-dichlorosalicylic acid (uncompetitive inhibition) [Carbone 2009]; minalrestat (uncompetitive inhibition) [Carbone 2009]; Arg312 in ALR1 contributes favourably to the binding of 3,5-dichlorosalicylic acid through an electrostatic interaction with the inhibitor's electronegative halide atom and undergoes a conformational change upon tolrestat binding. Tyr116 in ALR1 forms electrostatic interactions with the fluorobenzyl moiety of minalrestat and the 3- and 4-hydroxy groups on the phenyl ring of quercetin. [Carbone 2009]; quercetin (uncompetitive inhibition) [Carbone 2009]; Tolrestat (uncompetitive inhibition) [Carbone 2009]; (E)-3-(5-(3-nitrophenyl)furan-2-yl)acrylic acid [Eisenmann 2009]; 3-(2-phenylthiazole-4-yl)propanoic acid [Eisenmann 2009]; 3-(5-(3-(trifluormethyl)phenyl)thiophene-2-yl)propanoic acid [Eisenmann 2009]; 3-(5-(3-acetylphenyl)furan-2-yl)propanoic acid [Eisenmann 2009]; 3-(5-(3-aminophenyl)furan-2-yl)propanoic acid [Eisenmann 2009]
Inhibitors (-) in Homo sapiens: 3-(5-(3-methoxyphenyl)furan-2-yl)propanoic acid [Eisenmann 2009]; 3-(5-(3-methoxyphenyl)thiophene-2-yl)propanoic acid [Eisenmann 2009]; 3-(5-(3-methylphenyl)furan-2-yl)propanoic acid [Eisenmann 2009]; 3-(5-(3-methylphenyl)thiophene-2-yl)propanoic acid [Eisenmann 2009]; 3-(5-(3-methylsulfonyl)phenylfuran-2-yl)propanoic acid [Eisenmann 2009]; 3-(5-(3-nitrophenyl)furan-2-yl)propanoic acid [Eisenmann 2009]; 3-(5-(3-nitrophenyl)thiophene-2-yl)propanoic acid [Eisenmann 2009]; 3-(5-(3-trifluormethyl)phenylfuran-2-yl)propanoic acid [Eisenmann 2009]; 3-(5-phenylfuran-2-yl)propanoic acid [Eisenmann 2009]; 3-(5-phenylthiophene-2-yl)propanoic acid [Eisenmann 2009]; 3-(5-pyridine-2-yl-furan-2-yl)propanoic acid [Eisenmann 2009]; 3-(5-pyridine-3-yl-furan-2-yl)propanoic acid [Eisenmann 2009]; 4-(5-(3-methylphenyl)thiophene-2-yl)butanoic acid [Eisenmann 2009]; 4-(5-phenylthiophene-2-yl)butanoic acid [Eisenmann 2009]; 4-oxo-4-(5-(3-methylphenyl)thiophene-2-yl)butanoic acid [Eisenmann 2009]; 4-oxo-4-(5-phenylthiophen-2-yl)butanoic acid [Eisenmann 2009]; IDD 594 [Eisenmann 2009]; (2R)-1-[(benzyloxy)carbonyl]-2,3-dihydro-1H-indole-2-carboxylic acid (CC-13401) [Cosconati 2009]; ([2-[(4-methoxy-1-methyl-1H-indazol-3-yl)amino]-2-oxoethyl]sulfanyl)acetic acid (HTS-03834) [Cosconati 2009]; 2,1,3-benzoxadiazol-5-yl 5-chlorothiophene-2-sulfonate (KM-07100) [Cosconati 2009]; 2,2'-[sulfonylbis(benzene-4,1-diyliminomethylylidene)]dipropanedinitrile (BTB-06667) [Cosconati 2009]; 3,4-dinitro-2,5-bis(phenylsulfanyl)thiophene (SEW-05367) [Cosconati 2009]; 3-(4-nitrophenyl)-2-[(phenylsulfonyl)amino]propanoic acid (SPB-08302) [Cosconati 2009]; 3-benzyl-1-methyl-2-oxo-1,2-dihydroquinolin-4-yl 4-methylbenzenesulfonate (NRB-05245) [Cosconati 2009]; 4-[3-(5-oxo-2,3-dihydro-5H-[1,3]thiazolo[3,2-a]pyrimidin-6-yl)-1,2,4-oxadiazol-5-yl]butanoic acid (SB-02066; SEW-01456) [Cosconati 2009]; 5-oxo-3-phenyl-5-(quinolin-2-ylamino)pentanoic acid (HTS-06058) [Cosconati 2009]; pyrazolo[5,1-c][1,2,4]benzotriazin-8-yl dimethylcarbamate (EN-00263) [Cosconati 2009]; [[(4-methylphenyl)sulfonyl](2-thiophen-2-ylethyl)amino]acetic acid (S-12728) [Cosconati 2009]; (2S)-3beta,7,4'-trihydroxy-5-methoxy-8-(gamma,gamma-dimethylallyl)-flavanone [Jung 2008b]; (2S)-7,4'-dihydroxy-5-methoxy-8-(gamma,gamma-dimethylallyl)-flavanone (potent inhibitor of recombinant human aldose reductase) [Jung 2008b]; 8-lavandulylkaempferol (potent inhibitor of recombinant human aldose reductase) [Jung 2008b]; desmethylanhydroicaritin (potent inhibitor of recombinant human aldose reductase) [Jung 2008b]
Inhibitors (-) in Homo sapiens: kuraridin (potent inhibitor of recombinant human aldose reductase) [Jung 2008b]; kushenol E (potent inhibitor of recombinant human aldose reductase) [Jung 2008b]; quercetin (potent inhibitor of recombinant human aldose reductase) [Jung 2008b]; (2E)-3-[4-hydroxy-2-methoxy-5-(2-methylbut-3-en-2-yl)phenyl]-1-(4-hydroxyphenyl)prop-2-en-1-one [Lee 2010]; 3-(2,4-dihydroxyphenyl)-5-hydroxy-7-methoxy-6-(3-methylbut-2-en-1-yl)-4H-chromen-4-one (a gamma,gamma-dimethylallyl type prenylated isoflavonoid) [Lee 2010]; 3-[3,4-dihydroxy-5-(3-methylbut-2-en-1-yl)phenyl]-5,7-dihydroxy-6-(3-methylbut-2-en-1-yl)-4H-chromen-4-one (a gamma,gamma-dimethylallyl type prenylated isoflavonoid) [Lee 2010]; 4-[5,7-dimethoxy-6-(3-methylbut-2-en-1-yl)-2H-chromen-3-yl]benzene-1,3-diol (a gamma,gamma-dimethylallyl type prenylated isoflavonoid) [Lee 2010]; 4-[7-hydroxy-5-methoxy-6-(3-methylbut-2-en-1-yl)-2H-chromen-3-yl]benzene-1,3-diol (a gamma,gamma-dimethylallyl type prenylated isoflavonoid) [Lee 2010]; isoliquiritigenin [Lee 2010]; liquiritigenin [Lee 2010]; identification of inhibitory compounds from Glycyrrhiza uralensis, overview [Lee 2010]; Myricitrin [Lee 2010]; semilicoisoflavone B (contains a gamma,gamma-dimethylchromene ring on the aromatic ring) [Lee 2010]; development of series of highly potent and selective [3-(4,5,7-trifluoro-benzothiazol-2-ylmethyl)-pyrrolo[2,3-b]pyridin-1-yl]acetic acid aldose reductase inhibitors. The compounds inhibit aldose reductase, but are inactive against aldehyde reductase [Van Zandt 2009]; [3-(4,5,7-trifluoro-benzothiazol-2-ylmethyl)-pyrrolo[2,3-b]pyridin-1-yl]acetic acid [Van Zandt 2009]; [6-ethyl-3-(4,5,7-trifluoro-benzothiazol-2-ylmethyl)-pyrrolo[2,3-b]pyridin-1-yl]acetic acid [Van Zandt 2009]; [6-methyl-3-(4,5,7-trifluoro-benzothiazol-2-ylmethyl)-pyrrolo[2,3-b]pyridin-1-yl]acetic acid [Van Zandt 2009]; enzyme active site interactions with the 3-carboxymethoxy-4-methoxy-phenyl moiety of the inhibitor, binding structure, overview [Carbone 2010]; [5-(3-carboxymethoxy-4-methoxybenzylidene)-2,4-dioxothiazolidin-3-yl]acetic acid (i.e. CMD, a potent inhibitor of ALR2, but not for ALR1, structure molecular modelling, overview. The non-conserved C-terminal residue Leu300 in ALR2, which is Pro301 in ALR1, contributes to inhibitor selectivity) [Carbone 2010]; [5-(3-hydroxy-4-methoxybenzylidene)-2,4-dioxothiazolidin-3-yl]acetic acid (i.e. HMD, modelling of inhibitor-enzyme active site complex) [Carbone 2010]; 6',6''-dinitrorosmarinic acid (docking structure with ALR2, overview) [Koukoulitsa 2010]
Inhibitors (-) in Homo sapiens: 6'-nitrorosmarinic acid (docking structure with ALR2, overview) [Koukoulitsa 2010]; rosmarinic acid (docking structure with ALR2, overview) [Koukoulitsa 2010]; curcumin (inhibits ALR2 in a non-competitive manner, also inhibits AKR1B10, docking analysis and kinetics, overview. Curcumin is able to suppress sorbitol accumulation in human erythrocytes under high glucose conditions) [Muthenna 2009]; Alrestatin (inhibits aldose reductase, does not appear to affect RUNX2 activation in cells exposed to euglycemia) [D'Souza 2009]; (5Z)-5-(3-aminobenzylidene)-1,3-thiazolidine-2,4-dione (pIC50 is 4.69) [Liu 2009]; (5Z)-5-(3-fluorobenzylidene)-1,3-thiazolidine-2,4-dione (pIC50 is 5.04) [Liu 2009]; (5Z)-5-(3-hydroxybenzylidene)-1,3-thiazolidine-2,4-dione (pIC50 is 4.97) [Liu 2009]; (5Z)-5-(3-methoxybenzylidene)-1,3-thiazolidine-2,4-dione (pIC50 is 4.88) [Liu 2009]; (5Z)-5-(3-methylbenzylidene)-1,3-thiazolidine-2,4-dione (pIC50 is 5.03) [Liu 2009]; (5Z)-5-(3-phenoxybenzylidene)-1,3-thiazolidine-2,4-dione (pIC50 is 5.21) [Liu 2009]; (5Z)-5-(3-{(E)-[(4-hydroxyphenyl)imino]methyl}benzylidene)-1,3-thiazolidine-2,4-dione (pIC50 is 5.73) [Liu 2009]; (5Z)-5-(4-fluorobenzylidene)-1,3-thiazolidine-2,4-dione (pIC50 is 5.09) [Liu 2009]; (5Z)-5-(4-hydroxy-3-methoxybenzylidene)-1,3-thiazolidine-2,4-dione (pIC50 is 4.93) [Liu 2009]; (5Z)-5-(4-hydroxybenzylidene)-1,3-thiazolidine-2,4-dione (pIC50 is 5.05) [Liu 2009]; (5Z)-5-(4-methoxybenzylidene)-1,3-thiazolidine-2,4-dione (pIC50 is 4.39) [Liu 2009]; (5Z)-5-(4-{(E)-[(4-hydroxyphenyl)imino]methyl}benzylidene)-1,3-thiazolidine-2,4-dione (pIC50 is 4.64) [Liu 2009]; (5Z)-5-(naphthalen-1-ylmethylidene)-1,3-thiazolidine-2,4-dione (pIC50 is 4.97) [Liu 2009]; (5Z)-5-[3-(trifluoromethyl)benzylidene]-1,3-thiazolidine-2,4-dione (pIC50 is 4.89) [Liu 2009]; (5Z)-5-[4-(trifluoromethyl)benzylidene]-1,3-thiazolidine-2,4-dione (pIC50 is 4.50) [Liu 2009]; 5-(3-phenoxybenzyl)-1,3-thiazolidine-2,4-dione (pIC50 is 4.10) [Liu 2009]; 5-(4-phenoxybenzyl)-1,3-thiazolidine-2,4-dione (pIC50 is 4.39) [Liu 2009]; 5-(biphenyl-4-ylmethyl)-1,3-thiazolidine-2,4-dione (pIC50 is 4.18) [Liu 2009]; 5-[4-(benzyloxy)benzyl]-1,3-thiazolidine-2,4-dione (pIC50 is 4.50) [Liu 2009]; methyl [(5Z)-2,4-dioxo-5-(3-phenoxybenzylidene)-1,3-thiazolidin-3-yl]acetate (pIC50 is 5.88) [Liu 2009]; methyl [(5Z)-5-(3-aminobenzylidene)-2,4-dioxo-1,3-thiazolidin-3-yl]acetate (pIC50 is 4.41) [Liu 2009]; methyl [(5Z)-5-(3-methoxybenzylidene)-2,4-dioxo-1,3-thiazolidin-3-yl]acetate (pIC50 is 5.05) [Liu 2009]
Inhibitors (-) in Homo sapiens: methyl [(5Z)-5-(3-methylbenzylidene)-2,4-dioxo-1,3-thiazolidin-3-yl]acetate (pIC50 is 5.00) [Liu 2009]; methyl [(5Z)-5-(4-fluorobenzylidene)-2,4-dioxo-1,3-thiazolidin-3-yl]acetate (pIC50 is 4.89) [Liu 2009]; methyl [(5Z)-5-(4-hydroxybenzylidene)-2,4-dioxo-1,3-thiazolidin-3-yl]acetate (pIC50 is 5.21) [Liu 2009]; methyl [5-(3-methoxybenzyl)-2,4-dioxo-1,3-thiazolidin-3-yl]acetate (pIC50 is 4.68) [Liu 2009]; methyl {(5Z)-2,4-dioxo-5-[3-(trifluoromethyl)benzylidene]-1,3-thiazolidin-3-yl}acetate (pIC50 is 4.54) [Liu 2009]; methyl {(5Z)-2,4-dioxo-5-[4-(trifluoromethyl)benzylidene]-1,3-thiazolidin-3-yl}acetate (pIC50 is 5.46) [Liu 2009]; structure analysis of a series of 2,4-thiazolidinediones derivative ALR2 inhibitors, 3D-QSAR molcular modeling, detailed overview. A large volume group next to the R-substituent will increase the ALR2 inhibitory activity, and adding a -CH2COOH substituent at the R-position can generate a compound with higher predicted activity [Liu 2009]; [(5Z)-2,4-dioxo-5-(3-phenoxybenzylidene)-1,3-thiazolidin-3-yl]acetic acid (pIC50 is 6.89) [Liu 2009]; [(5Z)-2,4-dioxo-5-(4-phenoxybenzylidene)-1,3-thiazolidin-3-yl]acetic acid (pIC50 is 6.09) [Liu 2009]; [(5Z)-5-(3-fluorobenzylidene)-2,4-dioxo-1,3-thiazolidin-3-yl]acetic acid (pIC50 is 6.13) [Liu 2009]; [(5Z)-5-(3-hydroxy-4-methoxybenzylidene)-2,4-dioxo-1,3-thiazolidin-3-yl]acetic acid (pIC50 is 6.25) [Liu 2009]; [(5Z)-5-(3-hydroxybenzylidene)-2,4-dioxo-1,3-thiazolidin-3-yl]acetic acid (pIC50 is 6.18) [Liu 2009]; [(5Z)-5-(3-methoxybenzylidene)-2,4-dioxo-1,3-thiazolidin-3-yl]acetic acid (pIC50 is 6.32) [Liu 2009]; [(5Z)-5-(3-methylbenzylidene)-2,4-dioxo-1,3-thiazolidin-3-yl]acetic acid (pIC50 is 6.19) [Liu 2009]; [(5Z)-5-(3-nitrobenzylidene)-2,4-dioxo-1,3-thiazolidin-3-yl]acetic acid (pIC50 is 6.31) [Liu 2009]; [(5Z)-5-(4-fluorobenzylidene)-2,4-dioxo-1,3-thiazolidin-3-yl]acetic acid (pIC50 is 5.94) [Liu 2009]; [(5Z)-5-(4-hydroxy-3-methoxybenzylidene)-2,4-dioxo-1,3-thiazolidin-3-yl]acetic acid (pIC50 is 6.15) [Liu 2009]; [(5Z)-5-(4-hydroxybenzylidene)-2,4-dioxo-1,3-thiazolidin-3-yl]acetic acid (pIC50 is 6.82) [Liu 2009]; [(5Z)-5-(biphenyl-4-ylmethylidene)-2,4-dioxo-1,3-thiazolidin-3-yl]acetic acid (pIC50 is 6.59) [Liu 2009]; [(5Z)-5-(naphthalen-1-ylmethylidene)-2,4-dioxo-1,3-thiazolidin-3-yl]acetic acid (pIC50 is 6.77) [Liu 2009]; [2,4-dioxo-5-(3-phenoxybenzyl)-1,3-thiazolidin-3-yl]acetic acid (pIC50 is 6.00) [Liu 2009]; [2,4-dioxo-5-(4-phenoxybenzyl)-1,3-thiazolidin-3-yl]acetic acid (pIC50 is 5.55) [Liu 2009]
Inhibitors (-) in Homo sapiens: [5-(3-methoxybenzyl)-2,4-dioxo-1,3-thiazolidin-3-yl]acetic acid (pIC50 is 5.53) [Liu 2009]; [5-(4-hydroxybenzyl)-2,4-dioxo-1,3-thiazolidin-3-yl]acetic acid (pIC50 is 5.68) [Liu 2009]; [5-(4-methoxybenzyl)-2,4-dioxo-1,3-thiazolidin-3-yl]acetic acid (pIC50 is 5.97) [Liu 2009]; [5-(biphenyl-4-ylmethyl)-2,4-dioxo-1,3-thiazolidin-3-yl]acetic acid (pIC50 is 5.77) [Liu 2009]; {(5Z)-2,4-dioxo-5-[3-(trifluoromethyl)benzylidene]-1,3-thiazolidin-3-yl}acetic acid (pIC50 is 6.33) [Liu 2009]; {(5Z)-2,4-dioxo-5-[4-(trifluoromethyl)benzylidene]-1,3-thiazolidin-3-yl}acetic acid (pIC50 is 6.34) [Liu 2009]; {(5Z)-5-[3-(carboxymethoxy)-4-ethoxybenzylidene]-2,4-dioxo-1,3-thiazolidin-3-yl}acetic acid (pIC50 is 5.85) [Liu 2009]; {(5Z)-5-[3-(carboxymethoxy)benzylidene]-2,4-dioxo-1,3-thiazolidin-3-yl}acetic acid (pIC50 is 6.64) [Liu 2009]; {(5Z)-5-[4-(benzyloxy)benzylidene]-2,4-dioxo-1,3-thiazolidin-3-yl}acetic acid (pIC50 is 6.55) [Liu 2009]; {(5Z)-5-[4-(carboxymethoxy)-3-methoxybenzylidene]-2,4-dioxo-1,3-thiazolidin-3-yl}acetic acid (pIC50 is 6.59) [Liu 2009]; {(5Z)-5-[4-(carboxymethoxy)benzylidene]-2,4-dioxo-1,3-thiazolidin-3-yl}acetic acid (pIC50 is 6.22) [Liu 2009]; inhibition of the enzyme activity also inhibits the expression of the enzyme protein in xenograft tissue [Ramana 2010]; N2-(2-methylaminobenzoyl)tetrahydro-1H-pyrido[3,4-b]indol-1-one (i.e. rhetsinine, from Evodia rutaecarpa hot water extract. Rhetsinine inhibits sorbitol accumulation by 79.3% at 0.1 mM in erythrocytes) [Kato 2009]; fidarestat (aldose reductase inhibitor, attenuates the increase in growth, but in the absence of angiogenic factors, such as VEGF- and FGF, fidarestat alone does not affect the HUVEC growth) [Tammali 2011a]; (5-methylIndoleDs)1-(3-(3,4,5-trimethoxyphenyl)-3-(5-methyl-1H-indol-3-yl)propanoyl)-4-(5-methyl-1H-indol-3-yl)piperidin-2-one [Rao 2012]; (5-methylIndoleMs)1-(3-(3,4,5-trimethoxyphenyl)-3-(5-methyl-1H-indol-3-yl)propanoyl)-5,6-dihydropyridin-2(1H)-one [Rao 2012]; (E)-1-(3-(1,3-diphenyl-1H-pyrazol-4-yl)acryloyl)-5,6-dihydropyridin-2(1H)-one [Rao 2012]; (E)-1-(3-(2,5-dimethoxyphenyl)acryloyl)-5,6-dihydropyridin-2(1H)-one [Rao 2012]; (E)-1-(3-(3,4,5-trimethoxyphenyl)acryloyl)piperidin-2-one [Rao 2012]; (E)-1-(3-(3,4,5-trimethoxyphenyl)acryloyl)pyrrolidin-2-one [Rao 2012]; (E)-1-(3-(3-(trifluoromethyl)phenyl)acryloyl)-5,6-dihydropyridin-2(1)-one [Rao 2012]; (E)-1-(3-(3-methyl-1-phenyl-1H-pyrazol-4-yl)acryloyl)-5,6-dihydropyridin-2(1H)-one [Rao 2012]; (E)-1-(3-(3-phenoxyphenyl)acryloyl)-5,6-dihydropyridin-2(1H)-one [Rao 2012]
Inhibitors (-) in Homo sapiens: (E)-1-(3-(4-bromophenyl)acryloyl)-5,6-dihydropyridin-2(1H)-one [Rao 2012]; (E)-1-(3-(4-chlorophenyl)acryloyl)-5,6-dihydropyridin-2(1H)-one [Rao 2012]; (E)-1-(3-(benzo[d][1,3]dioxol-5-yl)acryloyl)-5,6-dihydropyridin-2(1H)-one [Rao 2012]; (E)-1-(3-(furan-2-yl)acryloyl)-5,6-dihydropyridin-2(1H)-one [Rao 2012]; (E)-1-(3-(naphthalen-2-yl)acryloyl)-5,6-dihydropyridin-2(1H)-one [Rao 2012]; (E)-1-(3-(pyridin-2-yl)acryloyl)-5,6-dihydropyridin-2(1H)-one [Rao 2012]; (E)-1-(3-(thiophen-2-yl)acryloyl)-5,6-dihydropyridin-2(1H)-one [Rao 2012]; (E)-1-(3-mesitylacryloyl)-5,6-dihydropyridin-2(1H)-one [Rao 2012]; (E)-1-(4-benzylpiperazin-1-yl)-3-(3,4,5-trimethoxyphenyl)prop-2-en-1-one [Rao 2012]; (E)-1-(4-methylpiperazin-1-yl)-3-(3,4,5-trimethoxyphenyl)prop-2-en-1-one [Rao 2012]; (E)-1-(4-phenylpiperazin-1-yl)-3-(3,4,5-trimethoxyphenyl)prop-2-en-1-one [Rao 2012]; (E)-1-(piperidin-1-yl)-3-(3,4,5-trimethoxyphenyl) prop-2-en-1-one [Rao 2012]; (E)-1-(pyrrolidin-1-yl)-3-(3,4,5-trimethoxyphenyl)prop-2-en-1-one [Rao 2012]; (E)-2-(3-(3,4,5-trimethoxyphenyl)acryloyl)benzo[d]isothiazol-3(2H)-one [Rao 2012]; (E)-2-(3-(3,4,5-trimethoxyphenyl)acryloyl)isoindolin-1-one [Rao 2012]; (E)-3-((4-chlorophenyl)(hydroxy)methyl)-1-(3-(3,4,5-trimethoxyphenyl)acryloyl)-5,6-dihydropyridin-2(1H)-one [Rao 2012]; (E)-3-((4-fluorophenyl)(hydroxy)methyl)-1-(3-(3,4,5-trimethoxyphenyl)acryloyl)-5,6-dihydropyridin-2(1H)-one [Rao 2012]; (E)-3-(3-(3,4,5-trimethoxyphenyl)acryloyl)benzo[d]oxazol-2(3H)-one [Rao 2012]; (E)-3-(hydroxy(2-nitrophenyl)methyl)-1-(3-(3,4,5-trimethoxyphenyl)acryloyl)-5,6-dihydropyridin-2(1H)-one [Rao 2012]; (E)-3-(hydroxy(4-nitrophenyl)methyl)-1-(3-(3,4,5-trimethoxyphenyl)acryloyl)-5,6-dihydropyridin-2(1H)-one [Rao 2012]; (E)-3-(hydroxy(naphthalen-2-yl)methyl)-1-(3-(3,4,5-trimethoxyphenyl)acryloyl)-5,6-dihydropyridin-2(1H)-one [Rao 2012]; (E)-3-(hydroxy(p-tolyl)methyl)-1-(3-(3,4,5-trimethoxyphenyl)acryloyl)-5,6-dihydropyridin-2(1H)-one [Rao 2012]; (E)-3-(hydroxy(phenyl)methyl)-1-(3-(3,4,5-trimethoxyphenyl)acryloyl)-5,6-dihydropyridin-2(1H)-one [Rao 2012]; (E)-3-(hydroxy(pyridin-2-yl)methyl)-1-(3-(3,4,5-trimethoxyphenyl)acryloyl)-5,6-dihydropyridin-2(1H)-one [Rao 2012]; (E)-3-(hydroxy(thiophen-2-yl)methyl)-1-(3-(3,4,5-trimethoxyphenyl)acryloyl)-5,6-dihydropyridin-2(1H)-one [Rao 2012]; (E)-4-(hydroxy(2-oxo-1-(3-(3,4,5-trimethoxyphenyl)acryloyl)-1,2,5,6-tetrahydropyridin-3-yl)methyl)benzonitrile [Rao 2012]; (E)-methyl 3-(3,4,5-trimethoxyphenyl)acrylate [Rao 2012]

References:
[Kato 2006] Kato, A.; Higuchi, Y.; Goto, H.; Kizu, H.; Okamoto, T.; Asano, N.; Hollinshead, J.; Nash, R.J.; Adachi, I. Inhibitory effects of Zingiber officinale Roscoe derived components on aldose reductase activity in vitro and in vivo (2006), J. Agric. Food Chem., 54, 6640-6644.
[Steuber 2006] Steuber, H.; Zentgraf, M.; Podjarny, A.; Heine, A.; Klebe, G. High-resolution crystal structure of aldose reductase complexed with the novel sulfonyl-pyridazinone inhibitor exhibiting an alternative active site anchoring group (2006), J. Mol. Biol., 356, 45-56.
[Manzanaro 2006] Manzanaro, S.; Salva, J.; de la Fuente, J.A. Phenolic marine natural products as aldose reductase inhibitors (2006), J. Nat. Prod., 69, 1485-1487.
[Biadene 2007] Biadene, M.; Hazemann, I.; Cousido, A.; Ginell, S.; Joachimiak, A.; Sheldrick, G.M.; Podjarny, A.; Schneider, T.R. The atomic resolution structure of human aldose reductase reveals that rearrangement of a bound ligand allows the opening of the safety-belt loop (2007), Acta Crystallogr. Sect. D, 63, 665-672.
[Rakowitz 2007] Rakowitz, D.; Piccolruaz, G.; Pirker, C.; Matuszczak, B. Novel aldose reductase inhibitors derived from 6-[[(diphenylmethylene)amino]oxy]hexanoic acid (2007), Arch. Pharm., 340, 202-208.
[Webb 2008] Webb, L.J.; Boxer, S.G. Electrostatic fields near the active site of human aldose reductase: 1. New inhibitors and vibrational stark effect measurements (2008), Biochemistry, 47, 1588-1598.
[Lee 2008a] Lee, Y.S.; Kang, Y.H.; Jung, J.Y.; Kang, I.J.; Han, S.N.; Chung, J.S.; Shin, H.K.; Lim, S.S. Inhibitory constituents of aldose reductase in the fruiting body of Phellinus linteus (2008), Biol. Pharm. Bull., 31, 765-768.
[Tammali 2007] Tammali, R.; Ramana, K.V.; Srivastava, S.K. Aldose reductase regulates TNF-alpha -induced PGE2 production in human colon cancer cells (2007), Cancer Lett., 252, 299-306.
[Steuber 2007a] Steuber, H.; Heine, A.; Klebe, G. Structural and thermodynamic study on aldose reductase: nitro-substituted inhibitors with strong enthalpic binding contribution (2007), J. Mol. Biol., 368, 618-638.
[Steuber 2007b] Steuber, H.; Zentgraf, M.; La Motta, C.; Sartini, S.; Heine, A.; Klebe, G. Evidence for a novel binding site conformer of aldose reductase in ligand-bound state (2007), J. Mol. Biol., 369, 186-197.
[Steuber 2008] Steuber, H.; Heine, A.; Podjarny, A.; Klebe, G. Merging the binding sites of aldose and aldehyde reductase for detection of inhibitor selectivity-determining features (2008), J. Mol. Biol., 379, 991-1016.
[Endo 2009a] Endo, S.; Matsunaga, T.; Mamiya, H.; Ohta, C.; Soda, M.; Kitade, Y.; Tajima, K.; Zhao, H.T.; El-Kabbani, O.; Hara, A. Kinetic studies of AKR1B10, human aldose reductase-like protein: endogenous substrates and inhibition by steroids (2009), Arch. Biochem. Biophys., 487, 1-9.
[Jung 2008a] Jung, H.A.; Yoon, N.Y.; Bae, H.J.; Min, B.S.; Choi, J.S. Inhibitory activities of the alkaloids from Coptidis Rhizoma against aldose reductase (2008), Arch. Pharm. Res., 31, 1405-1412.
[Lee 2008b] Lee, E.H.; Song, D.G.; Lee, J.Y.; Pan, C.H.; Um, B.H.; Jung, S.H. Inhibitory effect of the compounds isolated from Rhus verniciflua on aldose reductase and advanced glycation endproducts (2008), Biol. Pharm. Bull., 31, 1626-1630.
[Chethan 2008] Chethan, S.; Dharmesh, S.M.; Malleshi, N.G. Inhibition of aldose reductase from cataracted eye lenses by finger millet (Eleusine coracana) polyphenols (2008), Bioorg. Med. Chem., 16, 10085-10090.
[Maccari 2008] Maccari, R.; Ottana, R.; Ciurleo, R.; Rakowitz, D.; Matuszczak, B.; Laggner, C.; Langer, T. Synthesis, induced-fit docking investigations, and in vitro aldose reductase inhibitory activity of non-carboxylic acid containing 2,4-thiazolidinedione derivatives (2008), Bioorg. Med. Chem., 16, 5840-5852.
[Carbone 2009] Carbone, V.; Zhao, H.T.; Chung, R.; Endo, S.; Hara, A.; El-Kabbani, O. Correlation of binding constants and molecular modelling of inhibitors in the active sites of aldose reductase and aldehyde reductase (2009), Bioorg. Med. Chem., 17, 1244-1250.
[Eisenmann 2009] Eisenmann, M.; Steuber, H.; Zentgraf, M.; Altenkaemper, M.; Ortmann, R.; Perruchon, J.; Klebe, G.; Schlitzer, M. Structure-based optimization of aldose reductase inhibitors originating from virtual screening (2009), ChemMedChem, 4, 809-819.
[Cosconati 2009] Cosconati, S.; Marinelli, L.; La Motta, C.; Sartini, S.; Da Settimo, F.; Olson, A.J.; Novellino, E. Pursuing aldose reductase inhibitors through in situ cross-docking and similarity-based virtual screening (2009), J. Med. Chem., 52, 5578-5581.
[Wang 2009] Wang, Z.; Ling, B.; Zhang, R.; Suo, Y.; Liu, Y.; Yu, Z.; Liu, C. Docking and molecular dynamics studies toward the binding of new natural phenolic marine inhibitors and aldose reductase (2009), J. Mol. Graph. Model., 28, 162-169.
[Jung 2008b] Jung, H.A.; Yoon, N.Y.; Kang, S.S.; Kim, Y.S.; Choi, J.S. Inhibitory activities of prenylated flavonoids from Sophora flavescens against aldose reductase and generation of advanced glycation endproducts (2008), J. Pharm. Pharmacol., 60, 1227-1236.
[Lee 2010] Lee, Y.S.; Kim, S.H.; Jung, S.H.; Kim, J.K.; Pan, C.H.; Lim, S.S. Aldose reductase inhibitory compounds from Glycyrrhiza uralensis (2010), Biol. Pharm. Bull., 33, 917-921.
[Van Zandt 2009] Van Zandt, M.C.; Doan, B.; Sawicki, D.R.; Sredy, J.; Podjarny, A.D. Discovery of [3-(4,5,7-trifluoro-benzothiazol-2-ylmethyl)-pyrrolo[2,3-b]pyridin-1-yl]acetic acids as highly potent and selective inhibitors of aldose reductase for treatment of chronic diabetic complications (2009), Bioorg. Med. Chem. Lett., 19, 2006-2008.
[Carbone 2010] Carbone, V.; Giglio, M.; Chung, R.; Huyton, T.; Adams, J.; Maccari, R.; Ottana, R.; Hara, A.; El-Kabbani, O. Structure of aldehyde reductase in ternary complex with a 5-arylidene-2,4-thiazolidinedione aldose reductase inhibitor (2010), Eur. J. Med. Chem., 45, 1140-1145.
[Koukoulitsa 2010] Koukoulitsa, C.; Bailly, F.; Pegklidou, K.; Demopoulos, V.J.; Cotelle, P. Evaluation of aldose reductase inhibition and docking studies of 6-nitro and 6,6-dinitrorosmarinic acids (2010), Eur. J. Med. Chem., 45, 1663-1666.
[Muthenna 2009] Muthenna, P.; Suryanarayana, P.; Gunda, S.K.; Petrash, J.M.; Reddy, G.B. Inhibition of aldose reductase by dietary antioxidant curcumin: mechanism of inhibition, specificity and significance (2009), FEBS Lett., 583, 3637-3642.
[D'Souza 2009] D'Souza, D.R.; Salib, M.M.; Bennett, J.; Mochin-Peters, M.; Asrani, K.; Goldblum, S.E.; Renoud, K.J.; Shapiro, P.; Passaniti, A. Hyperglycemia regulates RUNX2 activation and cellular wound healing through the aldose reductase polyol pathway (2009), J. Biol. Chem., 284, 17947-17955.
[Liu 2009] Liu, H.Y.; Liu, S.S.; Qin, L.T.; Mo, L.Y. CoMFA and CoMSIA analysis of 2,4-thiazolidinediones derivatives as aldose reductase inhibitors (2009), J. Mol. Model., 15, 837-845.
[Ramana 2010] Ramana, K.V.; Tammali, R.; Srivastava, S.K. Inhibition of aldose reductase prevents growth factor-induced G1-S phase transition through the AKT/phosphoinositide 3-kinase/E2F-1 pathway in human colon cancer cells (2010), Mol. Cancer Ther., 9, 813-824.
[Kato 2009] Kato, A.; Yasuko, H.; Goto, H.; Hollinshead, J.; Nash, R.; Adachi, I. Inhibitory effect of rhetsinine isolated from Evodia rutaecarpa on aldose reductase activity (2009), Phytomedicine, 16, 258-261.
[Tammali 2011a] Tammali, R.; Reddy, A.B.; Srivastava, S.K.; Ramana, K.V. Inhibition of aldose reductase prevents angiogenesis in vitro and in vivo (2011), Angiogenesis, 14, 209-221.
[Rao 2012] Rao, V.R.; Muthenna, P.; Shankaraiah, G.; Akileshwari, C.; Babu, K.H.; Suresh, G.; Babu, K.S.; Chandra Kumar, R.S.; Prasad, K.R.; Yadav, P.A.; Petrash, J.M.; Reddy, G.B.; Rao, J.M. Synthesis and biological evaluation of new piplartine analogues as potent aldose reductase inhibitors (ARIs) (2012), Eur. J. Med. Chem., 57, 344-361.
[Zheng 2012b] Zheng, X.; Zhang, L.; Zhai, J.; Chen, Y.; Luo, H.; Hu, X. The molecular basis for inhibition of sulindac and its metabolites towards human aldose reductase (2012), FEBS Lett., 586, 55-59.
[Tammali 2011b] Tammali, R.; Saxena, A.; Srivastava, S.K.; Ramana, K.V. Aldose reductase inhibition prevents hypoxia-induced increase in hypoxia-inducible factor-1alpha (HIF-1alpha) and vascular endothelial growth factor (VEGF) by regulating 26 S proteasome-mediated protein degradation in human colon cancer cells (2011), J. Biol. Chem., 286, 24089-24100.
[Saito 2016] Saito, R.; Suzuki, S.; Sasaki, K. Pterin-7-carboxamides as a new class of aldose reductase inhibitors (2016), Bioorg. Med. Chem. Lett., 26, 4870-4874.
[Stefek 2015] Stefek, M.; Soltesova Prnova, M.; Majekova, M.; Rechlin, C.; Heine, A.; Klebe, G. Identification of novel aldose reductase inhibitors based on carboxymethylated mercaptotriazinoindole scaffold (2015), J. Med. Chem., 58, 2649-2657.
[Hao 2017] Hao, X.; Han, Z.; Li, Y.; Li, C.; Wang, X.; Zhang, X.; Yang, Q.; Ma, B.; Zhu, C. Synthesis and structure-activity relationship studies of phenolic hydroxyl derivatives based on quinoxalinone as aldose reductase inhibitors with antioxidant activity (2017), Bioorg. Med. Chem. Lett., 27, 887-892 .